40S ribosomal protein S6 (RPS6) (40S ribosomal protein S6, RPS6, UniProt P62753)

Organism: Homo sapiens

Function:
May play an important role in controlling cell growth and proliferation through the selective translation of particular classes of mRNA.

Reactions it takes part in:
Ribosomal protein S6 kinase beta-1 => [40S ribosomal protein S6 (RPS6):Eukaryotic translation initiation factor 3 subunit A (EIF3A):40S Ribosomal Subunit] + Eukaryotic translation initiation factor 4B (EIF4B)
[40S ribosomal protein S6 (RPS6):Eukaryotic translation initiation factor 3 subunit A (EIF3A):40S Ribosomal Subunit] + Secondary Structure Unwinding => [Eukaryotic translation initiation factor 4E:EIF4G complex:EIF4A1+EIF4A2:Eukaryotic translation initiation factor 4B (EIF4B):Eukaryotic translation initiation factor 3 subunit A (EIF3A):40S Ribosomal Subunit]